AMP biosynthesis via de novo pathway in Trichoplax adhaerens (Trichoplax reptans)

Class: Purine metabolism

Sub-pathway: AMP from IMP
Step 1 of 2: Adenylosuccinate synthetase, gene TRIADDRAFT_26635, UniProt B3S0D3, EC 6.3.4.4
  IMP + L-aspartate + GTP = N(6)-(1,2-dicarboxyethyl)-AMP + GDP + phosphate + 2 H(+) [RHEA:15753]
  Cofactors: Mg(2+)
  Location: Cytoplasm
  Function: Plays an important role in the de novo pathway and in the salvage pathway of purine nucleotide biosynthesis. Catalyzes the first committed step in the biosynthesis of AMP from IMP (By similarity).
  Evidence for the pathway: by sequence model
